CCNC (cyclin C)
Signalling relations curated in SPIKE. Organism: Homo sapiens.

Member of: cyclin C*/CDK3 (complex)
Upstream: ATM regulates (effect not stated) CCNC by phosphorylation [Matsuoka 2007, PMID 17525332]
Upstream: ATR regulates (effect not stated) CCNC by phosphorylation. Stokes et al (Comb Lab) [Stokes 2007, PMID 18077418]
Interacts with: MED10 (Y2H) [PMID 17145710]; ESR2 [PMID 11867769]; MED13 (Y2H) [PMID 17290221]; MED19 (Y2H) [PMID 17145710]; MED29 (Y2H) [PMID 17145710]; GSPT1 (IP) [PMID 16713569]